Reaction: 2 H(+) + nitrobenzene + 2 NADPH = N-phenylhydroxylamine + 2 NADP(+) + H2O
Mass and charge balanced.
Compounds:
- H(+) (MNXM1; mnx:PROTON), H, charge 1, SMILES [H+]
- nitrobenzene (MNXM5853; chebi:27798), C6H5NO2, charge 0, SMILES O=[N+]([O-])C1=CC=CC=C1
- NADPH (MNXM738702; chebi:57783), C21H26N7O17P3, charge -4, SMILES NC(=O)C1=CN([C@@H]2O[C@H](COP(=O)([O-])OP(=O)([O-])OC[C@H]3O[C@@H](N4C=NC5=C4N=CN=C5N)[C@H](OP(=O)([O-])[O-])[C@@H]3O)[C@@H](O)[C@H]2O)C=CC1
- N-phenylhydroxylamine (MNXM3319; chebi:28902), C6H7NO, charge 0, SMILES ONC1=CC=CC=C1
- NADP(+) (MNXM5; chebi:58349), C21H25N7O17P3, charge -3, SMILES NC(=O)C1=CC=C[N+]([C@@H]2O[C@H](COP(=O)([O-])OP(=O)([O-])OC[C@H]3O[C@@H](N4C=NC5=C4N=CN=C5N)[C@H](OP(=O)([O-])[O-])[C@@H]3O)[C@@H](O)[C@H]2O)=C1
- H2O (WATER; mnx:WATER), H2O, charge 0, SMILES [H]O[H]

The same reaction in each source database:
- KEGG: Hydroxylaminobenzene + 2 NADP+ + H2O <=> Nitrobenzene + 2 NADPH + 2 H+
- MetaCyc: N-phenylhydroxylamine + 2 NADP+ + H2O <= nitrobenzene + 2 NADPH + 2 H+
- Rhea: N-phenylhydroxylamine + 2 NADP(+) + H2O = nitrobenzene + 2 NADPH + 2 H(+)
- ModelSEED: 2 NADPH + 2 H+ + Nitrobenzol = H2O + 2 NADP + N-Hydroxyarylamine

Names: N-phenylhydroxylamine:NADP+ oxidoreductase; RXN-8815.c; nitrobenzene nitroreductase
EC numbers: 1.7.1.16 (nitrobenzene nitroreductase)
Source identifiers: KEGG R11744, MetaCyc RXN-8815, Rhea 52884, ModelSEED rxn25169
MetaNetX MNXR122497
